amicoumacin C (cpd46933) in ModelSEED biochemistry

formula C20H27N2O7, charge 1, mass 407.442; SMILES CC(C)C[C@H](NC(=O)[C@@H](O)[C@H]1OC(=O)C[C@@H]1[NH3+])[C@@H]1Cc2cccc(O)c2C(=O)O1; InChIKey HVZSDRPOEPOHHS-YKRRISCLSA-O

MetaCyc CPD-22564

Formed in:
- H+ + amicoumacin A <=> NH3 + amicoumacin C (rxn58887)
Consumed in:
- H2O + amicoumacin C => H+ + amicoumacin B (rxn60654)